Morphine biosynthesis: steps and enzymes across species

Class: Alkaloid biosynthesis. Curated in 1 organisms.

Members:
- Codeine O-demethylase (EC 1.14.11.32, 1.14.11.31), 1 protein: codeine + 2-oxoglutarate + O2 = morphine + formaldehyde + succinate + CO2; thebaine + 2-oxoglutarate + O2 = oripavine + formaldehyde + succinate + CO2; (S)-scoulerine + 2-oxoglutarate + O2 = (S)-3-O-demethylscoulerine + formaldehyde + succinate + CO2; thebaine + 2-oxoglutarate + O2 = neopinone + formaldehyde + succinate + CO2; (S)-reticuline + 2-oxoglutarate + O2 = (S)-6-O-demethylreticuline + formaldehyde + succinate + CO2; (S)-tetrahydropalmatine + S-adenosyl-L-methionine = (S)-cis-N-methyltetrahydropalmatine + S-adenosyl-L-homocysteine
- NADPH-dependent codeinone reductase 1-1 (EC 1.1.1.247), 1 protein: codeine + NADP(+) = codeinone + NADPH + H(+); neopine + NADP(+) = neopinone + NADPH + H(+); morphine + NADP(+) = morphinone + NADPH + H(+); neomorphine + NADP(+) = neomorphinone + NADPH + H(+)
- NADPH-dependent codeinone reductase 1-2 (EC 1.1.1.247), 1 protein: codeine + NADP(+) = codeinone + NADPH + H(+); neopine + NADP(+) = neopinone + NADPH + H(+); morphine + NADP(+) = morphinone + NADPH + H(+); neomorphine + NADP(+) = neomorphinone + NADPH + H(+)
- NADPH-dependent codeinone reductase 1-3 (EC 1.1.1.247), 1 protein: codeine + NADP(+) = codeinone + NADPH + H(+); neopine + NADP(+) = neopinone + NADPH + H(+); morphine + NADP(+) = morphinone + NADPH + H(+); neomorphine + NADP(+) = neomorphinone + NADPH + H(+)
- NADPH-dependent codeinone reductase 1-4 (EC 1.1.1.247), 1 protein: codeine + NADP(+) = codeinone + NADPH + H(+); neopine + NADP(+) = neopinone + NADPH + H(+); morphine + NADP(+) = morphinone + NADPH + H(+); neomorphine + NADP(+) = neomorphinone + NADPH + H(+)
- NADPH-dependent codeinone reductase 1-5 (EC 1.1.1.247), 1 protein: codeine + NADP(+) = codeinone + NADPH + H(+); neopine + NADP(+) = neopinone + NADPH + H(+); morphine + NADP(+) = morphinone + NADPH + H(+); neomorphine + NADP(+) = neomorphinone + NADPH + H(+)
- Neopinone isomerase (EC 5.3.3.24), 1 protein: neomorphinone = morphinone; neopinone = codeinone
- Salutaridinol 7-O-acetyltransferase (EC 2.3.1.150), 1 protein: (7S)-salutaridinol + acetyl-CoA = (7S)-O-acetylsalutaridinol + CoA
- Salutaridine reductase (EC 1.1.1.248), 1 protein: (7S)-salutaridinol + NADP(+) = salutaridine + NADPH + H(+)
- Bifunctional protein STORR (EC 1.14.19.54, 1.5.1.27), 1 protein: (R)-reticuline + NADP(+) = 1,2-dehydroreticuline + NADPH + H(+); (S)-reticuline + reduced [NADPH--hemoprotein reductase] + O2 = 1,2-dehydroreticuline + oxidized [NADPH--hemoprotein reductase] + 2 H2O + H(+)
- Thebaine 6-O-demethylase (EC 1.14.11.31, 2.1.1.-), 1 protein: thebaine + 2-oxoglutarate + O2 = neopinone + formaldehyde + succinate + CO2; oripavine + 2-oxoglutarate + O2 = neomorphinone + formaldehyde + succinate + CO2; (S)-canadine + S-adenosyl-L-methionine = (S)-cis-N-methylcanadine + S-adenosyl-L-homocysteine; thebaine + 2-oxoglutarate + O2 = 6-O-demethylthebaine + formaldehyde + succinate + CO2 + H(+)
- Thebaine synthase 1 (EC 4.2.99.24), 1 protein: (7S)-O-acetylsalutaridinol = thebaine + acetate + H(+)
- Thebaine synthase 2 (EC 4.2.99.24), 1 protein: (7S)-O-acetylsalutaridinol = thebaine + acetate + H(+)
